A KEGG ortholog group

Functional classification
  KEGG Orthology (KO) > Brite Hierarchies > Protein families: signaling and cellular processes > Exosome
  Exosome > Exosomal proteins > Exosomal proteins of other cancer cells

This ortholog is armadillo repeat-containing protein 1.
KEGG ortholog K17306
Symbol: ARMC1

Genes in model organisms
  Homo sapiens (human): ARMC1
  Mus musculus (house mouse): Armc1
  Caenorhabditis elegans (nematode): K05C4.7
  Rattus norvegicus (rat): Armc1
  Danio rerio (zebrafish): armc1l, armc1

References
  Tewari R et al. Armadillo-repeat protein functions: questions for little creatures. Trends Cell Biol 20:470-81 (2010) doi:10.1016/j.tcb.2010.05.003
